kallikrein 8
EC 3.4.21.118
Class: Hydrolases > Acting on peptide bonds (peptidases) > Serine endopeptidases
Also called: KLK8; PRSS19; human kallikrein 8; hK8; mK8; ovasin; tumor-associated differentially expressed gene 14; TADG-14; NP; neuropsin

Reaction:
- Cleavage of amide substrates following the basic amino acids Arg or Lys at the P1 position, with a preference for Arg over Lys

Comment:
- The enzyme is activated by removal of an N-terminal prepropeptide [2,4]. The highest amidolytic activity is observed using Boc-Val-Pro-Arg!7-amido-4-methylcoumarin, which is a substrate of alpha-thrombin [2,4]. Substrates lacking basic amino acids in the P1 position are not cleaved [4]. The enzyme degrades casein, fibronectin, gelatin, collagen type IV, fibrinogen, and high-molecular-mass kininogen [3] and is associated with diseases such as ovarian cancer and Alzheimer's disease [4]. Belongs in peptidase family S1A.

Orthologs:
- kallikrein 8 (KLK8, PRSS19, K08650): human KLK8

History:
- EC 3.4.21.118 created 2006

References:
- Chen ZL et al. Expression and activity-dependent changes of a novel limbic-serine protease gene in the hippocampus. J Neurosci 15:5088-97 (1995) PMID:7623137
- Shimizu C et al. Characterization of recombinant and brain neuropsin, a plasticity-related serine protease. J Biol Chem 273:11189-96 (1998) PMID:9556608
- Rajapakse S et al. Biochemical characterization of human kallikrein 8 and its possible involvement in the degradation of extracellular matrix proteins. FEBS Lett 579:6879-84 (2005) PMID:16337200
- Kishi T et al. Activation and enzymatic characterization of recombinant human kallikrein 8. Biol Chem 387:723-31 (2006) PMID:16800733
